Caption: Transcripts mapped on the flavonoid biosynthetic pathway (Enzymes highlighted in one colour code for one enzyme. Green colour depicts different enzyme code). Green colour depicts different enzyme code). KEGG pathway map 00941 is mined here from http://www.kegg.jp/kegg/kegg1.html. The KEGG database has been reported previously–.
Paper: De novo transcriptome of Gymnema sylvestre identified putative lncRNA and genes regulating terpenoid biosynthesis pathway. Garima Ayachit, et al. Sci Rep. 2019;9:14876. PMC6795813, Figure 7
Pathway figure: Transcripts mapped on the flavonoid biosynthetic pathway (Enzymes highlighted in one colour code for one enzyme
